Raman2005 - Mycolic acid pathway of M. tuberculosis (BioModels BIOMD0000001046): Reactions with no subsystem
Organism: Mycobacterium tuberculosis
220 reactions and 28 genes.

1. J002
   AccB + biotin + ATP → pyrophosphate + AMP + BCCP-biotin  (cytoplasm)
   Genes: birA

2. J003
   ATP + BCCP-biotin + HCO3- → ADP + phosphate + BCCP-biotin-CO2 + H+  (cytoplasm)
   Genes: accA3

3. J004
   BCCP-biotin-CO2 + acetyl-coA → BCCP-biotin + malonyl-coA  (cytoplasm)
   Genes: accD3

4. J006
   malonyl-coA + C2-acyl-ACP-FAS → coenzyme-A + malonyl-C2-acyl-ACP-FAS  (cytoplasm)
   Genes: fas

5. J001, EC 2.7.8.7
   coenzyme-A + apo-AcpM → ADP + [acyl-carrier-protein]  (cytoplasm)
   Genes: acpS

6. J063
   [acyl-carrier-protein] + malonyl-coA → coenzyme-A + malonyl-ACP  (cytoplasm)
   Genes: fabD

7. J061
   coenzyme-A + C24-acyl-ACP-FAS → ACP-FAS + C24-acyl-S-CoA  (cytoplasm)
   Genes: fas

8. J005
   acetyl-coA + ACP-FAS → coenzyme-A + C2-acyl-ACP-FAS  (cytoplasm)
   Genes: fas

9. J062
   coenzyme-A + C16-acyl-ACP-FAS → ACP-FAS + C16-acyl-S-CoA  (cytoplasm)
   Genes: fas

10. J064
   C16-acyl-S-CoA + malonyl-ACP → coenzyme-A + CO2 + beta-keto-C18-acyl-ACP  (cytoplasm)
   Genes: fabH

11. J065
   NADPH + beta-keto-C18-acyl-ACP → NADP + D-3-hydroxy-C18-acyl-ACP  (cytoplasm)
   Genes: fabG1

12. J068
   D-3-hydroxy-C18-acyl-ACP → H2O + trans-delta-2-enoyl-C18-acyl-ACP  (cytoplasm)
   Genes: gene42160

13. J069
   NADH + trans-delta-2-enoyl-C18-acyl-ACP → NAD + C18-acyl-ACP  (cytoplasm)
   Genes: inhA

14. J070
   malonyl-ACP + C18-acyl-ACP → [acyl-carrier-protein] + CO2 + beta-keto-C20-acyl-ACP  (cytoplasm)
   Genes: kasB and kasA

15. J071
   NADPH + beta-keto-C20-acyl-ACP → NADP + D-3-hydroxy-C20-acyl-ACP  (cytoplasm)
   Genes: fabG1

16. J074
   D-3-hydroxy-C20-acyl-ACP → H2O + trans-delta-2-enoyl-C20-acyl-ACP  (cytoplasm)
   Genes: gene42160

17. J075
   NADH + trans-delta-2-enoyl-C20-acyl-ACP → NAD + C20-acyl-ACP  (cytoplasm)
   Genes: inhA

18. J076
   malonyl-ACP + C20-acyl-ACP → [acyl-carrier-protein] + CO2 + beta-keto-C22-acyl-ACP  (cytoplasm)
   Genes: kasB and kasA

19. J077
   NADPH + beta-keto-C22-acyl-ACP → NADP + D-3-hydroxy-C22-acyl-ACP  (cytoplasm)
   Genes: fabG1

20. J080
   D-3-hydroxy-C22-acyl-ACP → H2O + trans-delta-2-enoyl-C22-acyl-ACP  (cytoplasm)
   Genes: gene42160

21. J081
   NADH + trans-delta-2-enoyl-C22-acyl-ACP → NAD + C22-acyl-ACP  (cytoplasm)
   Genes: inhA

22. J082
   malonyl-ACP + C22-acyl-ACP → [acyl-carrier-protein] + CO2 + beta-keto-C24-acyl-ACP  (cytoplasm)
   Genes: kasB and kasA

23. J083
   NADPH + beta-keto-C24-acyl-ACP → NADP + D-3-hydroxy-C24-acyl-ACP  (cytoplasm)
   Genes: fabG1

24. J086
   D-3-hydroxy-C24-acyl-ACP → H2O + trans-delta-2-enoyl-C24-acyl-ACP  (cytoplasm)
   Genes: gene42160

25. J087
   NADH + trans-delta-2-enoyl-C24-acyl-ACP → NAD + C24-acyl-ACP  (cytoplasm)
   Genes: inhA

26. J088
   malonyl-ACP + C24-acyl-ACP → [acyl-carrier-protein] + CO2 + beta-keto-C26-acyl-ACP  (cytoplasm)
   Genes: kasB and kasA

27. J089
   NADPH + beta-keto-C26-acyl-ACP → NADP + D-3-hydroxy-C26-acyl-ACP  (cytoplasm)
   Genes: fabG1

28. J092
   D-3-hydroxy-C26-acyl-ACP → H2O + trans-delta-2-enoyl-C26-acyl-ACP  (cytoplasm)
   Genes: gene42160

29. J093
   NADH + trans-delta-2-enoyl-C26-acyl-ACP → NAD + C26-acyl-ACP  (cytoplasm)
   Genes: inhA

30. J094
   malonyl-ACP + C26-acyl-ACP → [acyl-carrier-protein] + CO2 + beta-keto-C28-acyl-ACP  (cytoplasm)
   Genes: kasB and kasA

31. J095
   NADPH + beta-keto-C28-acyl-ACP → NADP + D-3-hydroxy-C28-acyl-ACP  (cytoplasm)
   Genes: fabG1

32. J098
   D-3-hydroxy-C28-acyl-ACP → H2O + trans-delta-2-enoyl-C28-acyl-ACP  (cytoplasm)
   Genes: gene42160

33. J099
   NADH + trans-delta-2-enoyl-C28-acyl-ACP → NAD + C28-acyl-ACP  (cytoplasm)
   Genes: inhA

34. J100
   malonyl-ACP + C28-acyl-ACP → [acyl-carrier-protein] + CO2 + beta-keto-C30-acyl-ACP  (cytoplasm)
   Genes: kasB and kasA

35. J101
   NADPH + beta-keto-C30-acyl-ACP → NADP + D-3-hydroxy-C30-acyl-ACP  (cytoplasm)
   Genes: fabG1

36. J104
   D-3-hydroxy-C30-acyl-ACP → H2O + trans-delta-2-enoyl-C30-acyl-ACP  (cytoplasm)
   Genes: gene42160

37. J105
   NADH + trans-delta-2-enoyl-C30-acyl-ACP → NAD + C30-acyl-ACP  (cytoplasm)
   Genes: inhA

38. J106
   malonyl-ACP + C30-acyl-ACP → [acyl-carrier-protein] + CO2 + beta-keto-C32-acyl-ACP  (cytoplasm)
   Genes: kasB and kasA

39. J107
   NADPH + beta-keto-C32-acyl-ACP → NADP + D-3-hydroxy-C32-acyl-ACP  (cytoplasm)
   Genes: fabG1

40. J110
   D-3-hydroxy-C32-acyl-ACP → H2O + trans-delta-2-enoyl-C32-acyl-ACP  (cytoplasm)
   Genes: gene42160

41. J111
   NADH + trans-delta-2-enoyl-C32-acyl-ACP → NAD + C32-acyl-ACP  (cytoplasm)
   Genes: inhA

42. J112
   malonyl-ACP + C32-acyl-ACP → [acyl-carrier-protein] + CO2 + beta-keto-C34-acyl-ACP  (cytoplasm)
   Genes: kasB and kasA

43. J113
   NADPH + beta-keto-C34-acyl-ACP → NADP + D-3-hydroxy-C34-acyl-ACP  (cytoplasm)
   Genes: fabG1

44. J116
   D-3-hydroxy-C34-acyl-ACP → H2O + trans-delta-2-enoyl-C34-acyl-ACP  (cytoplasm)
   Genes: gene42160

45. J117
   NADH + trans-delta-2-enoyl-C34-acyl-ACP → NAD + C34-acyl-ACP  (cytoplasm)
   Genes: inhA

46. J118
   malonyl-ACP + C34-acyl-ACP → [acyl-carrier-protein] + CO2 + beta-keto-C36-acyl-ACP  (cytoplasm)
   Genes: kasB and kasA

47. J119
   NADPH + beta-keto-C36-acyl-ACP → NADP + D-3-hydroxy-C36-acyl-ACP  (cytoplasm)
   Genes: fabG1

48. J122
   D-3-hydroxy-C36-acyl-ACP → H2O + trans-delta-2-enoyl-C36-acyl-ACP  (cytoplasm)
   Genes: gene42160

49. J123
   NADH + trans-delta-2-enoyl-C36-acyl-ACP → NAD + C36-acyl-ACP  (cytoplasm)
   Genes: inhA

50. J124
   malonyl-ACP + C36-acyl-ACP → [acyl-carrier-protein] + CO2 + beta-keto-C38-acyl-ACP  (cytoplasm)
   Genes: kasB and kasA

51. J125
   NADPH + beta-keto-C38-acyl-ACP → NADP + D-3-hydroxy-C38-acyl-ACP  (cytoplasm)
   Genes: fabG1

52. J128
   D-3-hydroxy-C38-acyl-ACP → H2O + trans-delta-2-enoyl-C38-acyl-ACP  (cytoplasm)
   Genes: gene42160

53. J129
   NADH + trans-delta-2-enoyl-C38-acyl-ACP → NAD + C38-acyl-ACP  (cytoplasm)
   Genes: inhA

54. J130
   malonyl-ACP + C38-acyl-ACP → [acyl-carrier-protein] + CO2 + beta-keto-C40-acyl-ACP  (cytoplasm)
   Genes: kasB and kasA

55. J131
   NADPH + beta-keto-C40-acyl-ACP → NADP + D-3-hydroxy-C40-acyl-ACP  (cytoplasm)
   Genes: fabG1

56. J134
   D-3-hydroxy-C40-acyl-ACP → H2O + trans-delta-2-enoyl-C40-acyl-ACP  (cytoplasm)
   Genes: gene42160

57. J135
   NADH + trans-delta-2-enoyl-C40-acyl-ACP → NAD + C40-acyl-ACP  (cytoplasm)
   Genes: inhA

58. J136
   malonyl-ACP + C40-acyl-ACP → [acyl-carrier-protein] + CO2 + beta-keto-C42-acyl-ACP  (cytoplasm)
   Genes: kasB and kasA

59. J137
   NADPH + beta-keto-C42-acyl-ACP → NADP + D-3-hydroxy-C42-acyl-ACP  (cytoplasm)
   Genes: fabG1

60. J140
   D-3-hydroxy-C42-acyl-ACP → H2O + trans-delta-2-enoyl-C42-acyl-ACP  (cytoplasm)
   Genes: gene42160

61. J141
   NADH + trans-delta-2-enoyl-C42-acyl-ACP → NAD + C42-acyl-ACP  (cytoplasm)
   Genes: inhA

62. J142
   malonyl-ACP + C42-acyl-ACP → [acyl-carrier-protein] + CO2 + beta-keto-C44-acyl-ACP  (cytoplasm)
   Genes: kasB and kasA

63. J143
   NADPH + beta-keto-C44-acyl-ACP → NADP + D-3-hydroxy-C44-acyl-ACP  (cytoplasm)
   Genes: fabG1

64. J146
   D-3-hydroxy-C44-acyl-ACP → H2O + trans-delta-2-enoyl-C44-acyl-ACP  (cytoplasm)
   Genes: gene42160

65. J147
   NADH + trans-delta-2-enoyl-C44-acyl-ACP → NAD + C44-acyl-ACP  (cytoplasm)
   Genes: inhA

66. J148
   malonyl-ACP + C44-acyl-ACP → [acyl-carrier-protein] + CO2 + beta-keto-C46-acyl-ACP  (cytoplasm)
   Genes: kasB and kasA

67. J149
   NADPH + beta-keto-C46-acyl-ACP → NADP + D-3-hydroxy-C46-acyl-ACP  (cytoplasm)
   Genes: fabG1

68. J152
   D-3-hydroxy-C46-acyl-ACP → H2O + trans-delta-2-enoyl-C46-acyl-ACP  (cytoplasm)
   Genes: gene42160

69. J153
   NADH + trans-delta-2-enoyl-C46-acyl-ACP → NAD + C46-acyl-ACP  (cytoplasm)
   Genes: inhA

70. J154
   malonyl-ACP + C46-acyl-ACP → [acyl-carrier-protein] + CO2 + beta-keto-C48-acyl-ACP  (cytoplasm)
   Genes: kasB and kasA

71. J155
   NADPH + beta-keto-C48-acyl-ACP → NADP + D-3-hydroxy-C48-acyl-ACP  (cytoplasm)
   Genes: fabG1

72. J158
   D-3-hydroxy-C48-acyl-ACP → H2O + trans-delta-2-enoyl-C48-acyl-ACP  (cytoplasm)
   Genes: gene42160

73. J159
   NADH + trans-delta-2-enoyl-C48-acyl-ACP → NAD + C48-acyl-ACP  (cytoplasm)
   Genes: inhA

74. J160
   malonyl-ACP + C48-acyl-ACP → [acyl-carrier-protein] + CO2 + beta-keto-C50-acyl-ACP  (cytoplasm)
   Genes: kasB and kasA

75. J161
   NADPH + beta-keto-C50-acyl-ACP → NADP + D-3-hydroxy-C50-acyl-ACP  (cytoplasm)
   Genes: fabG1

76. J164
   D-3-hydroxy-C50-acyl-ACP → H2O + trans-delta-2-enoyl-C50-acyl-ACP  (cytoplasm)
   Genes: gene42160

77. J165
   NADH + trans-delta-2-enoyl-C50-acyl-ACP → NAD + C50-acyl-ACP  (cytoplasm)
   Genes: inhA

78. J166
   malonyl-ACP + C50-acyl-ACP → [acyl-carrier-protein] + CO2 + beta-keto-C52-acyl-ACP  (cytoplasm)
   Genes: kasB and kasA

79. J167
   NADPH + beta-keto-C52-acyl-ACP → NADP + D-3-hydroxy-C52-acyl-ACP  (cytoplasm)
   Genes: fabG1

80. J170
   D-3-hydroxy-C52-acyl-ACP → H2O + trans-delta-2-enoyl-C52-acyl-ACP  (cytoplasm)
   Genes: gene42160

81. J171
   NADH + trans-delta-2-enoyl-C52-acyl-ACP → NAD + C52-acyl-ACP  (cytoplasm)
   Genes: inhA

82. J172
   malonyl-ACP + C52-acyl-ACP → [acyl-carrier-protein] + CO2 + beta-keto-C54-acyl-ACP  (cytoplasm)
   Genes: kasB and kasA

83. J173
   NADPH + beta-keto-C54-acyl-ACP → NADP + D-3-hydroxy-C54-acyl-ACP  (cytoplasm)
   Genes: fabG1

84. J176
   D-3-hydroxy-C54-acyl-ACP → H2O + trans-delta-2-enoyl-C54-acyl-ACP  (cytoplasm)
   Genes: gene42160

85. J177
   NADH + trans-delta-2-enoyl-C54-acyl-ACP → NAD + C54-acyl-ACP  (cytoplasm)
   Genes: inhA

86. J178
   malonyl-ACP + C54-acyl-ACP → [acyl-carrier-protein] + CO2 + beta-keto-C56-acyl-ACP  (cytoplasm)
   Genes: kasB and kasA

87. J179
   NADPH + beta-keto-C56-acyl-ACP → NADP + D-3-hydroxy-C56-acyl-ACP  (cytoplasm)
   Genes: fabG1

88. J182
   D-3-hydroxy-C56-acyl-ACP → H2O + trans-delta-2-enoyl-C56-acyl-ACP  (cytoplasm)
   Genes: gene42160

89. J183
   NADH + trans-delta-2-enoyl-C56-acyl-ACP → NAD + C56-acyl-ACP  (cytoplasm)
   Genes: inhA

90. J184
   malonyl-ACP + C56-acyl-ACP → [acyl-carrier-protein] + CO2 + beta-keto-C58-acyl-ACP  (cytoplasm)
   Genes: kasB and kasA

91. J185
   NADPH + beta-keto-C58-acyl-ACP → NADP + D-3-hydroxy-C58-acyl-ACP  (cytoplasm)
   Genes: fabG1

92. J188
   D-3-hydroxy-C58-acyl-ACP → H2O + trans-delta-2-enoyl-C58-acyl-ACP  (cytoplasm)
   Genes: gene42160

93. J189
   NADH + trans-delta-2-enoyl-C58-acyl-ACP → NAD + C58-acyl-ACP  (cytoplasm)
   Genes: inhA

94. J192
   NADP + C58-acyl-ACP → NADPH + cis-delta-2-19,37-enoyl-C58-acyl-ACP  (cytoplasm)
   Genes: desA1 and desA2 and desA3

95. J210
   cis-delta-2-19,37-enoyl-C58-acyl-ACP + S-adenosyl-L-methionine → S-adenosyl-L-homocysteine + cis-delta-37-methyl-hydroxy-C59-acyl-ACP  (cytoplasm)
   Genes: mmaA4

96. J211
   NADP + cis-delta-37-methyl-hydroxy-C59-acyl-ACP → NADPH + cis-delta-37-methyl-keto-C59-acyl-ACP  (cytoplasm)
   Genes: UNK2

97. J212
   S-adenosyl-L-methionine + cis-delta-37-methyl-keto-C59-acyl-ACP → S-adenosyl-L-homocysteine + cis-keto-C60-meroacyl-ACP  (cytoplasm)
   Genes: mmaA2

98. J213
   ATP + cis-keto-C60-meroacyl-ACP → pyrophosphate + cis-keto-C60-meroacyl-ACP-AMP  (cytoplasm)
   Genes: fadD32

99. J214
   2-carboxyl-C24-acyl-CoA + cis-keto-C60-meroacyl-ACP-AMP → coenzyme-A + [acyl-carrier-protein] + AMP + cis-keto-mycolate  (cytoplasm)
   Genes: pks13

100. biomass
   0.4926 alpha-mycolate + 0.2334 cis-methoxy-mycolate + 0.0327 trans-methoxy-mycolate + 0.2117 cis-keto-mycolate + 0.0297 trans-keto-mycolate → Biomass: total  (cytoplasm)

101. J215
   S-adenosyl-L-methionine + cis-delta-37-methyl-hydroxy-C59-acyl-ACP → S-adenosyl-L-homocysteine + trans-delta-37-methyl-hydroxy-C60-acyl-ACP  (cytoplasm)
   Genes: mmaA1

102. J216
   NADP + trans-delta-37-methyl-hydroxy-C60-acyl-ACP → NADPH + trans-delta-37-methyl-keto-C60-acyl-ACP  (cytoplasm)
   Genes: UNK2

103. J217
   S-adenosyl-L-methionine + trans-delta-37-methyl-keto-C60-acyl-ACP → S-adenosyl-L-homocysteine + trans-keto-C61-meroacyl-ACP  (cytoplasm)
   Genes: cmaA2

104. J218
   ATP + trans-keto-C61-meroacyl-ACP → pyrophosphate + trans-keto-C61-meroacyl-ACP-AMP  (cytoplasm)
   Genes: fadD32

105. J219
   2-carboxyl-C24-acyl-CoA + trans-keto-C61-meroacyl-ACP-AMP → coenzyme-A + [acyl-carrier-protein] + AMP + trans-keto-mycolate  (cytoplasm)
   Genes: pks13

106. J186
   NADPH + beta-keto-C58-acyl-ACP → NADP + D-3-hydroxy-C58-acyl-ACP  (cytoplasm)
   Genes: fabG2

107. J187
   NADPH + beta-keto-C58-acyl-ACP → NADP + D-3-hydroxy-C58-acyl-ACP  (cytoplasm)
   Genes: fabG4

108. J180
   NADPH + beta-keto-C56-acyl-ACP → NADP + D-3-hydroxy-C56-acyl-ACP  (cytoplasm)
   Genes: fabG2

109. J181
   NADPH + beta-keto-C56-acyl-ACP → NADP + D-3-hydroxy-C56-acyl-ACP  (cytoplasm)
   Genes: fabG4

110. J191
   NADP + C54-acyl-ACP → NADPH + cis-delta-2-19,37-enoyl-C54-acyl-ACP  (cytoplasm)
   Genes: desA1 and desA2 and desA3

111. J198
   cis-delta-2-19,37-enoyl-C54-acyl-ACP + S-adenosyl-L-methionine → S-adenosyl-L-homocysteine + cis-delta-37-methyl-hydroxy-C55-acyl-ACP  (cytoplasm)
   Genes: mmaA4

112. J199
   S-adenosyl-L-methionine + cis-delta-37-methyl-hydroxy-C55-acyl-ACP → S-adenosyl-L-homocysteine + cis-delta-37-methyl-hydroxymethyl-C56-acyl-ACP  (cytoplasm)
   Genes: mmaA3

113. J200
   S-adenosyl-L-methionine + cis-delta-37-methyl-hydroxymethyl-C56-acyl-ACP → S-adenosyl-L-homocysteine + cis-methoxy-C57-meroacyl-cp-ACP  (cytoplasm)
   Genes: mmaA2

114. J202
   ATP + cis-methoxy-C57-meroacyl-cp-ACP → pyrophosphate + cis-methoxy-C57-meroacyl-cp-ACP-AMP  (cytoplasm)
   Genes: fadD32

115. J203
   2-carboxyl-C24-acyl-CoA + cis-methoxy-C57-meroacyl-cp-ACP-AMP → coenzyme-A + [acyl-carrier-protein] + AMP + cis-methoxy-mycolate  (cytoplasm)
   Genes: pks13

116. J201
   S-adenosyl-L-methionine + cis-delta-37-methyl-hydroxymethyl-C56-acyl-ACP → S-adenosyl-L-homocysteine + cis-methoxy-C57-meroacyl-cp-ACP  (cytoplasm)
   Genes: cmaA2

117. J204
   cis-delta-2-19,37-enoyl-C54-acyl-ACP + S-adenosyl-L-methionine → S-adenosyl-L-homocysteine + delta-2-cis-19,trans-37-enoyl-methyl-C55-acyl-ACP  (cytoplasm)
   Genes: mmaA1

118. J205
   S-adenosyl-L-methionine + delta-2-cis-19,trans-37-enoyl-methyl-C55-acyl-ACP → S-adenosyl-L-homocysteine + trans-delta-37-methyl-hydroxy-C56-acyl-ACP  (cytoplasm)
   Genes: mmaA4

119. J206
   S-adenosyl-L-methionine + trans-delta-37-methyl-hydroxy-C56-acyl-ACP → S-adenosyl-L-homocysteine + trans-delta-37-methyl-hydroxymethyl-C57-acyl-ACP  (cytoplasm)
   Genes: mmaA3

120. J207
   S-adenosyl-L-methionine + trans-delta-37-methyl-hydroxymethyl-C57-acyl-ACP → S-adenosyl-L-homocysteine + trans-methoxy-C58-meroacyl-cp-ACP  (cytoplasm)
   Genes: cmaA2

121. J208
   ATP + trans-methoxy-C58-meroacyl-cp-ACP → pyrophosphate + trans-methoxy-C58-meroacyl-cp-ACP-AMP  (cytoplasm)
   Genes: fadD32

122. J209
   2-carboxyl-C24-acyl-CoA + trans-methoxy-C58-meroacyl-cp-ACP-AMP → coenzyme-A + [acyl-carrier-protein] + AMP + trans-methoxy-mycolate  (cytoplasm)
   Genes: pks13

123. J174
   NADPH + beta-keto-C54-acyl-ACP → NADP + D-3-hydroxy-C54-acyl-ACP  (cytoplasm)
   Genes: fabG2

124. J175
   NADPH + beta-keto-C54-acyl-ACP → NADP + D-3-hydroxy-C54-acyl-ACP  (cytoplasm)
   Genes: fabG4

125. J190
   NADP + C52-acyl-ACP → NADPH + cis-delta-2-19,31-enoyl-C52-acyl-ACP  (cytoplasm)
   Genes: desA1 and desA2 and desA3

126. J193
   cis-delta-2-19,31-enoyl-C52-acyl-ACP + S-adenosyl-L-methionine → cis-delta-1-31-enoyl-19-cp-C53-acyl-ACP + S-adenosyl-L-homocysteine  (cytoplasm)
   Genes: mmaA2

127. J194
   S-adenosyl-L-methionine + cis-delta-1-31-enoyl-19-cp-C53-acyl-ACP → S-adenosyl-L-homocysteine + 19,31-cp-C54-acyl-ACP  (cytoplasm)
   Genes: pcaA

128. J195
   ATP + 19,31-cp-C54-acyl-ACP → pyrophosphate + 19,31-cp-C54-acyl-ACP-AMP  (cytoplasm)
   Genes: fadD32

129. J197
   19,31-cp-C54-acyl-ACP-AMP + 2-carboxyl-C24-acyl-CoA → coenzyme-A + [acyl-carrier-protein] + AMP + alpha-mycolate  (cytoplasm)
   Genes: pks13

130. J168
   NADPH + beta-keto-C52-acyl-ACP → NADP + D-3-hydroxy-C52-acyl-ACP  (cytoplasm)
   Genes: fabG2

131. J169
   NADPH + beta-keto-C52-acyl-ACP → NADP + D-3-hydroxy-C52-acyl-ACP  (cytoplasm)
   Genes: fabG4

132. J162
   NADPH + beta-keto-C50-acyl-ACP → NADP + D-3-hydroxy-C50-acyl-ACP  (cytoplasm)
   Genes: fabG2

133. J163
   NADPH + beta-keto-C50-acyl-ACP → NADP + D-3-hydroxy-C50-acyl-ACP  (cytoplasm)
   Genes: fabG4

134. J156
   NADPH + beta-keto-C48-acyl-ACP → NADP + D-3-hydroxy-C48-acyl-ACP  (cytoplasm)
   Genes: fabG2

135. J157
   NADPH + beta-keto-C48-acyl-ACP → NADP + D-3-hydroxy-C48-acyl-ACP  (cytoplasm)
   Genes: fabG4

136. J150
   NADPH + beta-keto-C46-acyl-ACP → NADP + D-3-hydroxy-C46-acyl-ACP  (cytoplasm)
   Genes: fabG2

137. J151
   NADPH + beta-keto-C46-acyl-ACP → NADP + D-3-hydroxy-C46-acyl-ACP  (cytoplasm)
   Genes: fabG4

138. J144
   NADPH + beta-keto-C44-acyl-ACP → NADP + D-3-hydroxy-C44-acyl-ACP  (cytoplasm)
   Genes: fabG2

139. J145
   NADPH + beta-keto-C44-acyl-ACP → NADP + D-3-hydroxy-C44-acyl-ACP  (cytoplasm)
   Genes: fabG4

140. J138
   NADPH + beta-keto-C42-acyl-ACP → NADP + D-3-hydroxy-C42-acyl-ACP  (cytoplasm)
   Genes: fabG2

141. J139
   NADPH + beta-keto-C42-acyl-ACP → NADP + D-3-hydroxy-C42-acyl-ACP  (cytoplasm)
   Genes: fabG4

142. J132
   NADPH + beta-keto-C40-acyl-ACP → NADP + D-3-hydroxy-C40-acyl-ACP  (cytoplasm)
   Genes: fabG2

143. J133
   NADPH + beta-keto-C40-acyl-ACP → NADP + D-3-hydroxy-C40-acyl-ACP  (cytoplasm)
   Genes: fabG4

144. J126
   NADPH + beta-keto-C38-acyl-ACP → NADP + D-3-hydroxy-C38-acyl-ACP  (cytoplasm)
   Genes: fabG2

145. J127
   NADPH + beta-keto-C38-acyl-ACP → NADP + D-3-hydroxy-C38-acyl-ACP  (cytoplasm)
   Genes: fabG4

146. J120
   NADPH + beta-keto-C36-acyl-ACP → NADP + D-3-hydroxy-C36-acyl-ACP  (cytoplasm)
   Genes: fabG2

147. J121
   NADPH + beta-keto-C36-acyl-ACP → NADP + D-3-hydroxy-C36-acyl-ACP  (cytoplasm)
   Genes: fabG4

148. J114
   NADPH + beta-keto-C34-acyl-ACP → NADP + D-3-hydroxy-C34-acyl-ACP  (cytoplasm)
   Genes: fabG2

149. J115
   NADPH + beta-keto-C34-acyl-ACP → NADP + D-3-hydroxy-C34-acyl-ACP  (cytoplasm)
   Genes: fabG4

150. J108
   NADPH + beta-keto-C32-acyl-ACP → NADP + D-3-hydroxy-C32-acyl-ACP  (cytoplasm)
   Genes: fabG2

151. J109
   NADPH + beta-keto-C32-acyl-ACP → NADP + D-3-hydroxy-C32-acyl-ACP  (cytoplasm)
   Genes: fabG4

152. J102
   NADPH + beta-keto-C30-acyl-ACP → NADP + D-3-hydroxy-C30-acyl-ACP  (cytoplasm)
   Genes: fabG2

153. J103
   NADPH + beta-keto-C30-acyl-ACP → NADP + D-3-hydroxy-C30-acyl-ACP  (cytoplasm)
   Genes: fabG4

154. J096
   NADPH + beta-keto-C28-acyl-ACP → NADP + D-3-hydroxy-C28-acyl-ACP  (cytoplasm)
   Genes: fabG2

155. J097
   NADPH + beta-keto-C28-acyl-ACP → NADP + D-3-hydroxy-C28-acyl-ACP  (cytoplasm)
   Genes: fabG4

156. J090
   NADPH + beta-keto-C26-acyl-ACP → NADP + D-3-hydroxy-C26-acyl-ACP  (cytoplasm)
   Genes: fabG2

157. J091
   NADPH + beta-keto-C26-acyl-ACP → NADP + D-3-hydroxy-C26-acyl-ACP  (cytoplasm)
   Genes: fabG4

158. J084
   NADPH + beta-keto-C24-acyl-ACP → NADP + D-3-hydroxy-C24-acyl-ACP  (cytoplasm)
   Genes: fabG2

159. J085
   NADPH + beta-keto-C24-acyl-ACP → NADP + D-3-hydroxy-C24-acyl-ACP  (cytoplasm)
   Genes: fabG4

160. J078
   NADPH + beta-keto-C22-acyl-ACP → NADP + D-3-hydroxy-C22-acyl-ACP  (cytoplasm)
   Genes: fabG2

161. J079
   NADPH + beta-keto-C22-acyl-ACP → NADP + D-3-hydroxy-C22-acyl-ACP  (cytoplasm)
   Genes: fabG4

162. J072
   NADPH + beta-keto-C20-acyl-ACP → NADP + D-3-hydroxy-C20-acyl-ACP  (cytoplasm)
   Genes: fabG2

163. J073
   NADPH + beta-keto-C20-acyl-ACP → NADP + D-3-hydroxy-C20-acyl-ACP  (cytoplasm)
   Genes: fabG4

164. J066
   NADPH + beta-keto-C18-acyl-ACP → NADP + D-3-hydroxy-C18-acyl-ACP  (cytoplasm)
   Genes: fabG2

165. J067
   NADPH + beta-keto-C18-acyl-ACP → NADP + D-3-hydroxy-C18-acyl-ACP  (cytoplasm)
   Genes: fabG4

166. J196
   CO2 + C24-acyl-S-CoA → 2-carboxyl-C24-acyl-CoA  (cytoplasm)
   Genes: accD4 and accD5 and accA3

167. J007
   malonyl-C2-acyl-ACP-FAS → beta-keto-C4-acyl-ACP-FAS + CO2  (cytoplasm)
   Genes: fas

168. J008
   beta-keto-C4-acyl-ACP-FAS + NADPH → D-3-hydroxy-C4-acyl-ACP-FAS + NADP  (cytoplasm)
   Genes: fas

169. J009
   D-3-hydroxy-C4-acyl-ACP-FAS → trans-delta-2-enoyl-C4-acyl-ACP-FAS + H2O  (cytoplasm)
   Genes: fas

170. J010
   trans-delta-2-enoyl-C4-acyl-ACP-FAS + NADH → C4-acyl-ACP-FAS + NAD  (cytoplasm)
   Genes: fas

171. J011
   malonyl-coA + C4-acyl-ACP-FAS → coenzyme-A + malonyl-C4-acyl-ACP-FAS  (cytoplasm)
   Genes: fas

172. J012
   malonyl-C4-acyl-ACP-FAS → CO2 + beta-keto-C6-acyl-ACP-FAS  (cytoplasm)
   Genes: fas

173. J013
   NADPH + beta-keto-C6-acyl-ACP-FAS → NADP + D-3-hydroxy-C6-acyl-ACP-FAS  (cytoplasm)
   Genes: fas

174. J014
   D-3-hydroxy-C6-acyl-ACP-FAS → H2O + trans-delta-2-enoyl-C6-acyl-ACP-FAS  (cytoplasm)
   Genes: fas

175. J015
   NADH + trans-delta-2-enoyl-C6-acyl-ACP-FAS → NAD + C6-acyl-ACP-FAS  (cytoplasm)
   Genes: fas

176. J016
   malonyl-coA + C6-acyl-ACP-FAS → coenzyme-A + malonyl-C6-acyl-ACP-FAS  (cytoplasm)
   Genes: fas

177. J017
   malonyl-C6-acyl-ACP-FAS → CO2 + beta-keto-C8-acyl-ACP-FAS  (cytoplasm)
   Genes: fas

178. J018
   NADPH + beta-keto-C8-acyl-ACP-FAS → NADP + D-3-hydroxy-C8-acyl-ACP-FAS  (cytoplasm)
   Genes: fas

179. J019
   D-3-hydroxy-C8-acyl-ACP-FAS → H2O + trans-delta-2-enoyl-C8-acyl-ACP-FAS  (cytoplasm)
   Genes: fas

180. J020
   NADH + trans-delta-2-enoyl-C8-acyl-ACP-FAS → NAD + C8-acyl-ACP-FAS  (cytoplasm)
   Genes: fas

181. J021
   malonyl-coA + C8-acyl-ACP-FAS → coenzyme-A + malonyl-C8-acyl-ACP-FAS  (cytoplasm)
   Genes: fas

182. J022
   malonyl-C8-acyl-ACP-FAS → CO2 + beta-keto-C10-acyl-ACP-FAS  (cytoplasm)
   Genes: fas

183. J023
   NADPH + beta-keto-C10-acyl-ACP-FAS → NADP + D-3-hydroxy-C10-acyl-ACP-FAS  (cytoplasm)
   Genes: fas

184. J024
   D-3-hydroxy-C10-acyl-ACP-FAS → H2O + trans-delta-2-enoyl-C10-acyl-ACP-FAS  (cytoplasm)
   Genes: fas

185. J025
   NADH + trans-delta-2-enoyl-C10-acyl-ACP-FAS → NAD + C10-acyl-ACP-FAS  (cytoplasm)
   Genes: fas

186. J026
   malonyl-coA + C10-acyl-ACP-FAS → coenzyme-A + malonyl-C10-acyl-ACP-FAS  (cytoplasm)
   Genes: fas

187. J027
   malonyl-C10-acyl-ACP-FAS → CO2 + beta-keto-C12-acyl-ACP-FAS  (cytoplasm)
   Genes: fas

188. J028
   NADPH + beta-keto-C12-acyl-ACP-FAS → NADP + D-3-hydroxy-C12-acyl-ACP-FAS  (cytoplasm)
   Genes: fas

189. J029
   D-3-hydroxy-C12-acyl-ACP-FAS → H2O + trans-delta-2-enoyl-C12-acyl-ACP-FAS  (cytoplasm)
   Genes: fas

190. J030
   NADH + trans-delta-2-enoyl-C12-acyl-ACP-FAS → NAD + C12-acyl-ACP-FAS  (cytoplasm)
   Genes: fas

191. J031
   malonyl-coA + C12-acyl-ACP-FAS → coenzyme-A + malonyl-C12-acyl-ACP-FAS  (cytoplasm)
   Genes: fas

192. J032
   malonyl-C12-acyl-ACP-FAS → CO2 + beta-keto-C14-acyl-ACP-FAS  (cytoplasm)
   Genes: fas

193. J033
   NADPH + beta-keto-C14-acyl-ACP-FAS → NADP + D-3-hydroxy-C14-acyl-ACP-FAS  (cytoplasm)
   Genes: fas

194. J034
   D-3-hydroxy-C14-acyl-ACP-FAS → H2O + trans-delta-2-enoyl-C14-acyl-ACP-FAS  (cytoplasm)
   Genes: fas

195. J035
   NADH + trans-delta-2-enoyl-C14-acyl-ACP-FAS → NAD + C14-acyl-ACP-FAS  (cytoplasm)
   Genes: fas

196. J036
   malonyl-coA + C14-acyl-ACP-FAS → coenzyme-A + malonyl-C14-acyl-ACP-FAS  (cytoplasm)
   Genes: fas

197. J037
   malonyl-C14-acyl-ACP-FAS → CO2 + beta-keto-C16-acyl-ACP-FAS  (cytoplasm)
   Genes: fas

198. J038
   NADPH + beta-keto-C16-acyl-ACP-FAS → NADP + D-3-hydroxy-C16-acyl-ACP-FAS  (cytoplasm)
   Genes: fas

199. J039
   D-3-hydroxy-C16-acyl-ACP-FAS → H2O + trans-delta-2-enoyl-C16-acyl-ACP-FAS  (cytoplasm)
   Genes: fas

200. J040
   NADH + trans-delta-2-enoyl-C16-acyl-ACP-FAS → NAD + C16-acyl-ACP-FAS  (cytoplasm)
   Genes: fas

201. J041
   malonyl-coA + C16-acyl-ACP-FAS → coenzyme-A + malonyl-C16-acyl-ACP-FAS  (cytoplasm)
   Genes: fas

202. J042
   malonyl-C16-acyl-ACP-FAS → CO2 + beta-keto-C18-acyl-ACP-FAS  (cytoplasm)
   Genes: fas

203. J043
   NADPH + beta-keto-C18-acyl-ACP-FAS → NADP + D-3-hydroxy-C18-acyl-ACP-FAS  (cytoplasm)
   Genes: fas

204. J044
   D-3-hydroxy-C18-acyl-ACP-FAS → H2O + trans-delta-2-enoyl-C18-acyl-ACP-FAS  (cytoplasm)
   Genes: fas

205. J045
   NADH + trans-delta-2-enoyl-C18-acyl-ACP-FAS → NAD + C18-acyl-ACP-FAS  (cytoplasm)
   Genes: fas

206. J046
   malonyl-coA + C18-acyl-ACP-FAS → coenzyme-A + malonyl-C18-acyl-ACP-FAS  (cytoplasm)
   Genes: fas

207. J047
   malonyl-C18-acyl-ACP-FAS → CO2 + beta-keto-C20-acyl-ACP-FAS  (cytoplasm)
   Genes: fas

208. J048
   NADPH + beta-keto-C20-acyl-ACP-FAS → NADP + D-3-hydroxy-C20-acyl-ACP-FAS  (cytoplasm)
   Genes: fas

209. J049
   D-3-hydroxy-C20-acyl-ACP-FAS → H2O + trans-delta-2-enoyl-C20-acyl-ACP-FAS  (cytoplasm)
   Genes: fas

210. J050
   NADH + trans-delta-2-enoyl-C20-acyl-ACP-FAS → NAD + C20-acyl-ACP-FAS  (cytoplasm)
   Genes: fas

211. J051
   malonyl-coA + C20-acyl-ACP-FAS → coenzyme-A + malonyl-C20-acyl-ACP-FAS  (cytoplasm)
   Genes: fas

212. J052
   malonyl-C20-acyl-ACP-FAS → CO2 + beta-keto-C22-acyl-ACP-FAS  (cytoplasm)
   Genes: fas

213. J053
   NADPH + beta-keto-C22-acyl-ACP-FAS → NADP + D-3-hydroxy-C22-acyl-ACP-FAS  (cytoplasm)
   Genes: fas

214. J054
   D-3-hydroxy-C22-acyl-ACP-FAS → H2O + trans-delta-2-enoyl-C22-acyl-ACP-FAS  (cytoplasm)
   Genes: fas

215. J055
   NADH + trans-delta-2-enoyl-C22-acyl-ACP-FAS → NAD + C22-acyl-ACP-FAS  (cytoplasm)
   Genes: fas

216. J056
   malonyl-coA + C22-acyl-ACP-FAS → coenzyme-A + malonyl-C22-acyl-ACP-FAS  (cytoplasm)
   Genes: fas

217. J057
   malonyl-C22-acyl-ACP-FAS → CO2 + beta-keto-C24-acyl-ACP-FAS  (cytoplasm)
   Genes: fas

218. J058
   NADPH + beta-keto-C24-acyl-ACP-FAS → NADP + D-3-hydroxy-C24-acyl-ACP-FAS  (cytoplasm)
   Genes: fas

219. J059
   D-3-hydroxy-C24-acyl-ACP-FAS → H2O + trans-delta-2-enoyl-C24-acyl-ACP-FAS  (cytoplasm)
   Genes: fas

220. J060
   NADH + trans-delta-2-enoyl-C24-acyl-ACP-FAS → NAD + C24-acyl-ACP-FAS  (cytoplasm)
   Genes: fas

Genes: acpS, birA, accA3, accD3, fas, fabD, fabH, fabG1, fabG2, fabG4, gene42160, inhA, kasB, kasA, desA1, desA2, desA3, mmaA2, pcaA, fadD32, accD4, accD5, pks13, mmaA4, mmaA3, cmaA2, mmaA1, UNK2